EC 3.13.2.3: (R)-S-adenosyl-L-methionine hydrolase (adenosine-forming) (BRENDA)
BRENDA pathways: methionine metabolism

Protein:
- Salinispora arenicola, Salinispora arenicola CNS-205 [Deng 2009, Eustaquio 2008]
- PH0463 (O58212); Pyrococcus horikoshii [Deng 2008, Deng 2009]
- Strop_1405 (A4X4S2); Salinispora tropica [Kornfuehrer 2020]

Natural substrates and products:
- (R)-S-adenosyl-L-methionine + H2O -> adenosine + L-methionine; Salinispora tropica [Kornfuehrer 2020]
- S-adenosyl-L-methionine + H2O -> adenosine + L-methionine; Pyrococcus horikoshii, Salinispora arenicola [Deng 2009]
- S-adenosyl-L-methionine + H2O -> adenosine + L-methionine + H+; Pyrococcus horikoshii [Deng 2008]
- S-adenosyl-L-methionine + H2O => adenosine + L-methionine; Salinispora arenicola, Salinispora arenicola CNS-205 [Eustaquio 2008]

Substrates and products:
- no activity with 5'-fluoro-5'-deoxyadenosine; Pyrococcus horikoshii [Deng 2008]
- the enzyme has very slow reversible iodinase activity in vitro; Salinispora arenicola, Salinispora arenicola CNS-205 [Eustaquio 2008]
- 5'-chloro-5'-deoxyadenosine + H2O -> ? (low activity); Pyrococcus horikoshii [Deng 2008]

Inhibitors (-):
- S-adenosyl-L-homocysteine; Pyrococcus horikoshii, Salinispora arenicola [Deng 2009]

KM:
- 0.00063 mM for (R)-S-adenosyl-L-methionine (pH 7.5, 37°C); Salinispora tropica [Kornfuehrer 2020]
- 0.001 mM for S-adenosyl-L-methionine (wild type enzyme, at pH 7.9 and 37°C); Salinispora arenicola [Deng 2009]
- 0.0014 mM for S-adenosyl-L-methionine (mutant enzyme H130A, at pH 7.9 and 37°C); Salinispora arenicola [Deng 2009]
- 0.0016 mM for S-adenosyl-L-methionine (at pH 7.9 and 37°C); Salinispora arenicola [Eustaquio 2008]
- 0.0017 mM for S-adenosyl-L-methionine (mutant enzyme H130Y, at pH 7.9 and 37°C); Salinispora arenicola [Deng 2009]
- 0.0392 mM for S-adenosyl-L-methionine (at pH 8.5 and 37°C); Pyrococcus horikoshii [Deng 2008]
- 0.41 mM for 5'-chloro-5'-deoxyadenosine (at pH 8.5 and 37°C); Pyrococcus horikoshii [Deng 2008]

kcat:
- 0.00066 s-1 for S-adenosyl-L-methionine (mutant enzyme H130Y, at pH 7.9 and 37°C); Salinispora arenicola [Deng 2009]
- 0.0027 s-1 for S-adenosyl-L-methionine (mutant enzyme H130A, at pH 7.9 and 37°C); Salinispora arenicola [Deng 2009]
- 0.0045 s-1 for (R)-S-adenosyl-L-methionine (pH 7.5, 37°C); Salinispora tropica [Kornfuehrer 2020]
- 0.0052 s-1 for 5'-chloro-5'-deoxyadenosine (at pH 8.5 and 37°C); Pyrococcus horikoshii [Deng 2008]
- 0.0075 s-1 for S-adenosyl-L-methionine (wild type enzyme, at pH 7.9 and 37°C); Salinispora arenicola [Deng 2009]
- 0.0077 s-1 for S-adenosyl-L-methionine (at pH 7.9 and 37°C); Salinispora arenicola [Eustaquio 2008]
- 0.14 s-1 for S-adenosyl-L-methionine (at pH 8.5 and 37°C); Pyrococcus horikoshii [Deng 2008]

kcat/KM:
- 0.38 mM-1 s-1 for S-adenosyl-L-methionine (mutant enzyme H130Y, at pH 7.9 and 37°C); Salinispora arenicola [Deng 2009]
- 1.9 mM-1 s-1 for S-adenosyl-L-methionine (mutant enzyme H130A, at pH 7.9 and 37°C); Salinispora arenicola [Deng 2009]
- 7.5 mM-1 s-1 for S-adenosyl-L-methionine (wild type enzyme, at pH 7.9 and 37°C); Salinispora arenicola [Deng 2009]

Function:
- physiological function (the enzyme likely plays a role in preventing accumulation of (R)-S-adenosyl-L-methionine in cells. Maintenance of (S)-S-denosyl-L-methionine homochirality is important for cellular health given that the (R)-form is largely inactive as a methyl donor and can function as an inhibitor of methyltransferases); Salinispora tropica [Kornfuehrer 2020]

Variants:
- D72A (inactive); Salinispora arenicola [Deng 2009]
- H130A (the mutant shows about 25% of wild type activity); Salinispora arenicola [Deng 2009]
- H130Y (the mutant shows about 5% of wild type activity); Salinispora arenicola [Deng 2009]
- R79A (the mutant shows about 0.15% of wild type activity); Salinispora arenicola [Deng 2009]

pH optimum:
- 8; Salinispora arenicola [Eustaquio 2008]
- 8.5; Pyrococcus horikoshii [Deng 2008]

pH range:
- 5-10 (the enzyme is inactive below pH 5.0 and above pH 10.0); Pyrococcus horikoshii [Deng 2008]

Temperature optimum:
- 37 °C; Pyrococcus horikoshii [Deng 2008]

Thermal stability:
- 80 °C (the enzyme retains full activity after being heated at 80°C for 30 min and then cooled to 37°C); Pyrococcus horikoshii [Deng 2008]

Crystal structure:
- sitting drop vapor diffusion method, using PEG 6000 (19.83 %), KCl (0.26 M) and MOPS (0.1 M, pH 7.0); Pyrococcus horikoshii, Salinispora arenicola [Deng 2009]

Cloning:
- expressed in Escherichia coli; Pyrococcus horikoshii [Deng 2008]
- expressed in Escherichia coli BL21(DE3) cells; Salinispora arenicola [Deng 2009, Eustaquio 2008]
- expressed in Escherichia coli Rosetta cells; Pyrococcus horikoshii [Deng 2009]

Names used:
- (Rs,Sc)-S-adenosylmethionine hydrolase; Salinispora tropica [Kornfuehrer 2020]
- duf-62; Pyrococcus horikoshii, Salinispora arenicola [Deng 2009]
- duf62; Pyrococcus horikoshii, Salinispora arenicola [Deng 2008, Eustaquio 2008]
- S-adenosyl-L-methionine hydrolase; Pyrococcus horikoshii, Salinispora arenicola [Deng 2009]
- SAM hydroxide adenosyltransferase; Pyrococcus horikoshii, Salinispora arenicola [Deng 2008, Deng 2009]
- SAM-hydrolase (adenosine-forming); Salinispora arenicola [Eustaquio 2008]
- StDUF62; Salinispora tropica [Kornfuehrer 2020]

References:
[Deng 2008] Deng, H.; Botting, C.; Hamilton, J.; Russell, R.; OHagan, D. S-adenosyl-L-methionine Hydroxide adenosyltransferase A SAM enzyme (2008), Angew. Chem. Int. Ed. Engl., 47, 5357-5361 .
[Deng 2009] Deng, H.; McMahon, S.; Eustáquio, A.; Moore, B.; Naismith, J.; OHagan, D. Mechanistic insights into water activation in SAM hydroxide adenosyltransferase (duf-62) (2009), ChemBioChem, 10, 2455-2459 .
[Eustaquio 2008] Eustaquio, A.; Haerle, J.; Noel, J.; Moore, B. S-adenosyl-L-methionine hydrolase (adenosine-forming), a conserved bacterial and archeal protein related to SAM-dependent halogenases (2008), ChemBioChem, 9, 2215-2219 .
[Kornfuehrer 2020] Kornfuehrer, T.; Romanowski, S.; de Crecy-Lagard, V.; Hanson, A.D.; Eustaquio, A.S. An enzyme containing the conserved domain of unknown function DUF62 acts as a stereoselective (Rs,Sc)-S-adenosylmethionine hydrolase (2020), ChemBioChem, 21, 3495-3499 .